Organism: Homo sapiens
Location: Cell membrane; Multi-pass membrane protein; Cell junction; tight junction
General function: Involved in structural molecule activity
Specific function: Plays a major role in tight junction-specific obliteration of the intercellular space, through calcium- independent cell-adhesion activity
Domains: PMP22_Claudin (PF00822)

Associated metabolites:
Calcium

Gene Ontology:
Component: cell part; membrane; membrane part; plasma membrane part; cell junction; cell-cell junction; occluding junction; tight junction
Function: structural molecule activity

References:
PMID 15489334, PMID 18083107, PMID 12736707

Protein: Claudin-23 (gene CLDN23, UniProt Q96B33, HMDBP07606, locus 8p23.1)